Inositol 1,4,5-trisphosphate 3-kinases
Class: enzyme

Members:
- IP3 kinase A: ITPKA (inositol-trisphosphate 3-kinase A)
- IP3 kinase B: ITPKB (inositol-trisphosphate 3-kinase B)
- IP3 kinase C: ITPKC (inositol-trisphosphate 3-kinase C)